A drug group

This drug group is Blarcamesine.
KEGG drug group DG03048

## Members
D11383  Blarcamesine (USAN/INN)
D11549  Blarcamesine hydrochloride (USAN)

## Comment
ATC code: N06DX06
